Cytochrome c oxidase subunit 1 (gene COI, UniProt C5IS82, BMDBP00038)

Organism: Bos taurus
Type: enzyme
General function: Energy production and conversion
Specific function: Cytochrome c oxidase is the component of the respiratory chain that catalyzes the reduction of oxygen to water. Subunits 1-3 form the functional core of the enzyme complex. CO I is the catalytic subunit of the enzyme. Electrons originating in cytochrome c are transferred via the copper A center of subunit 2 and heme A of subunit 1 to the bimetallic center formed by heme A3 and copper B.

Associated metabolites
Copper; Iron; Heme

Pathways
Energy metabolism; Oxidative phosphorylation